# Dehydrorabelomycin
KEGG compound C12390

[Properties]
- Formula: C19H12O5
- Exact mass: 320.0685
- Mol weight: 320.29

[Reactions]
- Dehydrorabelomycin <=> Kinobscurinone (R06671)
- 2,3-Dehydro-UWM6 <=> Dehydrorabelomycin (R09343)

[Pathways]
- Biosynthesis of type II polyketide products (map01057)

[Classification]
- Lipids > PK  Polyketides > PK08 Angucyclines

[Cross-references]
- PubChem: 582780
- ChEBI: 31461
- KNApSAcK: C00015999
- J-GLOBAL: J817.407E
